cis-2,3-Dihydro-2,3-dihydroxybiphenyl (cpd03995) in ModelSEED biochemistry

formula C12H12O2, charge 0, mass 188.0; SMILES O[C@@H]1C(c2ccccc2)=CC=C[C@@H]1O; InChIKey UMAHGMFKBJHGME-NWDGAFQWSA-N

Synonyms: (1S,2R)-3-Phenylcyclohexa-3,5-diene-1,2-diol; (1S,2R)-3-phenylcyclohexa-3,5-diene-1,2-diol; (2R,3S)-3-phenylcyclohexa-3,5-diene-1,2-diol; cis-2,3-dihydroxy-4-phenylhexa-4,6-diene; cis-3-Phenylcyclohexa-3,5-diene-1,2-diol; cis-3-phenylcyclohexa-3,5-diene-1,2-diol

KEGG C06589; MetaCyc CIS-3-PHENYLCYCLOHEXA-35-DIENE-12-DIOL; ChEBI 32922

Formed in:
- NADH + O2 + H+ + Biphenyl => NAD + cis-2,3-Dihydro-2,3-dihydroxybiphenyl (rxn03575, EC 1.14.12.18)
- NADPH + O2 + H+ + Biphenyl => NADP + cis-2,3-Dihydro-2,3-dihydroxybiphenyl (rxn03576, EC 1.14.12.18)
Consumed in:
- NAD + cis-2,3-Dihydro-2,3-dihydroxybiphenyl => NADH + H+ + 3-Phenylcatechol (rxn03554, EC 1.3.1.56)